B3GALT2
Organism: Homo sapiens
Identifier: O43825
Protein name: Beta-1,3-galactosyltransferase 2

Regulation collected from pathway and interaction resources:
- AR (Androgen receptor) regulates transcription of B3GALT2 [HTRIdb; PMID 20610535]

Intercellular roles and location: intracellular, transmembrane, transmembrane predicted